A KEGG ortholog group

[Pathways]
TGF-beta signaling pathway (map04350)
map04900 (map04900)

[Diseases]
Central hypothyroidism and testicular enlargement (H02034)

This ortholog is immunoglobulin superfamily member 1.
KEGG ortholog K26168
Symbol: IGSF1

[Genes in model organisms]
Homo sapiens (human): IGSF1
Mus musculus (house mouse): Igsf1
Rattus norvegicus (rat): Igsf1

[Cross-references]
GO: 0038102

[References]
Mazzarella R et al. Cloning and expression of an immunoglobulin superfamily gene (IGSF1) in Xq25. Genomics 48:157-62 (1998) PMID:9521868
